hsa-miR-103b
Homo sapiens, miRTarBase

Content: experimentally tested microRNA to target interactions; genes are those of the organism named

Repressed targets with strong evidence (1):
- ADAMTS5 (ADAM metallopeptidase with thrombospondin type 1 motif 5): Luciferase reporter assay, Western blotting, qRT-PCR (site taaatgccTGCCTGGGGCTATGa); PMID 32700984

Weak evidence from HITS-CLIP, PMID 19536157 (2):
SPECC1, IL12B

Weak evidence from HITS-CLIP, PMID 23313552 (3):
PIGP, KIAA1143, MSL1

Weak evidence from HITS-CLIP, PMID 23706177 (2):
DCAF17, RS1

Weak evidence from HITS-CLIP, PMID 23824327 (13):
ZNF556 HSD17B12 CEP89 CRY2 CMBL GSN PPM1L NCBP3 ELK1 TDRD1 AKR7L PLXDC2 STON2

Weak evidence from HITS-CLIP, PMID 27418678 (1):
- ZYG11B (zyg-11 family member B, cell cycle regulator)

Weak evidence from HITS-CLIP, PMID 28735896 (1):
RTL8C

Weak evidence from PAR-CLIP, PMID 20371350 (4):
- FOXK1 (forkhead box K1)
- PPM1A (protein phosphatase, Mg2+/Mn2+ dependent 1A)
- RPL7L1 (ribosomal protein L7 like 1)
- ZNF567 (zinc finger protein 567)

Weak evidence from PAR-CLIP, PMID 21572407 (9):
- CA12 (carbonic anhydrase 12)
- CD2AP (CD2 associated protein)
- DMTF1 (cyclin D binding myb like transcription factor 1)
- E2F3 (E2F transcription factor 3)
- GNAT1 (G protein subunit alpha transducin 1)
- HCFC2 (host cell factor C2)
- SAE1 (SUMO1 activating enzyme subunit 1)
- SRP9 (signal recognition particle 9)
- WIPI2 (WD repeat domain, phosphoinositide interacting 2)

Weak evidence from PAR-CLIP, PMID 22012620 (3):
- FRK (fyn related Src family tyrosine kinase)
- PLXNA2 (plexin A2)
- PPIL3 (peptidylprolyl isomerase like 3)

Weak evidence from PAR-CLIP, PMID 22100165 (2):
- SPART (spartin)
- ZNRF3 (zinc and ring finger 3)

Weak evidence from PAR-CLIP, PMID 22291592 (2):
- GLDN (gliomedin)
- NPY4R (neuropeptide Y receptor Y4)

Weak evidence from PAR-CLIP, PMID 23446348 (5):
LTAP1, NUFIP2, SREK1IP1, SESTD1, TMEM245

Weak evidence from PAR-CLIP, PMID 23592263 (6):
LAMA4 LIN54 OSBPL10 TSPAN1 ZNF212 ZNF281

Weak evidence from PAR-CLIP, PMID 23708386 (1):
- IFFO2 (intermediate filament family orphan 2)

Weak evidence from PAR-CLIP, PMID 26701625 (2):
- HSD3B7 (hydroxy-delta-5-steroid dehydrogenase, 3 beta- and steroid delta-isomerase 7)
- ARGLU1 (arginine and glutamate rich 1)

Weak evidence from PAR-CLIP, PMID 27292025 (5):
- GPSM2 (G protein signaling modulator 2)
- ISCU (iron-sulfur cluster assembly enzyme)
- KLHL7 (kelch like family member 7)
- KRI1 (KRI1 homolog)
- RRP36 (ribosomal RNA processing 36)
